Organism: Caenorhabditis elegans
Assembly: Heterotrimer

Components:
ska-3 (UniProt Q9BI86), 1 copy
ska-1 (SKA complex subunit 1, UniProt Q9XWS0), 2 copies

Evidence: biological system reconstruction evidence based on inference from background scientific knowledge used in manual assertion (ECO:0005547)
References: PMID 23085020

Complex: Ska1 complex
Complex Portal accession: CPX-811
Also called: Spindle and kinetochore-associated complex

A microtubule-binding subcomplex of the outer kinetochore that is essential for proper chromosome segregation. The Ska1 complex is a direct component of the kinetochore-microtubule interface and directly associates with microtubules as oligomeric assemblies. The complex tracks with depolymerizing microtubule ends and associates with the microtubule lattice and curved protofilaments, and thus facilitates the processive movement of microspheres along a microtubule in a depolymerization-coupled manner. Synergistically enhances the affinity of the Ndc80 complex (CPX-806) for microtubules, which may furthermore allow the Ndc80 complex to track depolymerizing microtubules.

Gene Ontology: regulation of attachment of spindle microtubules to kinetochore (GO:0051988); microtubule binding (GO:0008017); microtubule (GO:0005874)